Iron metabolism in Caenorhabditis elegans
Subsystem of Yilmaz2016 - Genome scale metabolic model - Caenorhabditis elegans (iCEL1273) (BioModels MODEL1604210000), a genome-scale metabolic model of Caenorhabditis elegans. It holds 11 reactions and 5 genes.

- Protoheme [mitochondria] + H2O [mitochondria] + Farnesyl diphosphate [cytosol] → heme O [mitochondria] + Diphosphate [mitochondria]. protoheme farnesyltransferase, encoded by cox-10.
- heme O + O2 ⇌ heme A + H2O in the mitochondria. heme A synthase, encoded by cox-15.
- Protoheme [extracellular] → Protoheme [cytosol]. heme transport into intestine, encoded by hrg-1 or hrg-4.
- Apohemeprotein + Protoheme ⇌ Hemeprotein in the cytosol. heme protein synthesis, no gene assigned.
- Hemeprotein → Apohemeprotein in the cytosol. other heme protein demand, no gene assigned.
- Apo cytochrome C + Protoheme ⇌ Ferrocytochrome C in the mitochondria. Cytochrome c apocytochrome-c-lyase, encoded by cchl-1.
- Ferrocytochrome C → Apo cytochrome C in the mitochondria. cytochrome C demand, no gene assigned.
Boundary reactions, mitochondria, leaves the system: heme O; heme A.
Boundary reactions, cytosol, leaves the system: Fe2+; Fe3+.

Genes: cchl-1, cox-10, cox-15, hrg-1, hrg-4